cbi-cob-hem gene clusters of L
Novel Pathway for Corrinoid Compounds Production in Lactobacillus. Andrea Carolina Torres, et al. Front Microbiol. 2018;9:2256. PMC6167548, F1

(A) cbi-cob-hem gene clusters of L. coryniformis CRL 1001 and L. reuteri CRL 1098. (B) Simplified cobalamin anaerobic synthesis pathway. Addition of different pathway intermediaries are highlighted with a box.

Automatic matches of the figure's words to Mus musculus gene names (unchecked): ac, Ar, ba
